Organism: Synechococcus sp. (strain JA-3-3Ab) (Cyanobacteria bacterium Yellowstone A-Prime)

Member: Glycogen synthase 1, gene glgA1 (CYA_2071), UniProt Q2JSZ9, EC 2.4.1.21
  [(1->4)-alpha-D-glucosyl](n) + ADP-alpha-D-glucose = [(1->4)-alpha-D-glucosyl](n+1) + ADP + H(+) [RHEA:18189]
  Evidence for the pathway: by sequence model
Member: Glycogen synthase 2, gene glgA2 (CYA_2648), UniProt Q2JRJ4, EC 2.4.1.21
  [(1->4)-alpha-D-glucosyl](n) + ADP-alpha-D-glucose = [(1->4)-alpha-D-glucosyl](n+1) + ADP + H(+) [RHEA:18189]
  Evidence for the pathway: by sequence model
Member: 1,4-alpha-glucan branching enzyme GlgB, gene glgB (CYA_2062), UniProt Q2JT08, EC 2.4.1.18
  Transfers a segment of a (1->4)-alpha-D-glucan chain to a primary hydroxy group in a similar glucan chain.
  Evidence for the pathway: by sequence model

Pathway: glycogen biosynthesis (glycan biosynthesis) in Synechococcus sp. (strain JA-3-3Ab) (Cyanobacteria bacterium Yellowstone A-Prime).
